L-tryptophan biosynthesis in Pseudomonas putida (strain ATCC 700007 / DSM 6899 / JCM 31910 / BCRC 17059 / LMG 24140 / F1)

Class: Amino-acid biosynthesis

Sub-pathway: L-tryptophan from chorismate
Step 2 of 5: Anthranilate phosphoribosyltransferase, gene trpD (Pput_0454), UniProt A5VXL4, EC 2.4.2.18
  N-(5-phospho-beta-D-ribosyl)anthranilate + diphosphate = 5-phospho-alpha-D-ribose 1-diphosphate + anthranilate [RHEA:11768]
  Cofactors: Mg(2+)
  Function: Catalyzes the transfer of the phosphoribosyl group of 5-phosphorylribose-1-pyrophosphate (PRPP) to anthranilate to yield N-(5'-phosphoribosyl)-anthranilate (PRA).
  Evidence for the pathway: by sequence model
Step 3 of 5: N-(5'-phosphoribosyl)anthranilate isomerase, gene trpF (Pput_3766), UniProt A5W6Y0, EC 5.3.1.24
  N-(5-phospho-beta-D-ribosyl)anthranilate = 1-(2-carboxyphenylamino)-1-deoxy-D-ribulose 5-phosphate [RHEA:21540]
  Evidence for the pathway: by sequence model
Step 4 of 5: Indole-3-glycerol phosphate synthase, gene trpC (Pput_0455), UniProt A5VXL5, EC 4.1.1.48
  1-(2-carboxyphenylamino)-1-deoxy-D-ribulose 5-phosphate + H(+) = (1S,2R)-1-C-(indol-3-yl)glycerol 3-phosphate + CO2 + H2O [RHEA:23476]
  Evidence for the pathway: by sequence model
Step 5 of 5: Tryptophan synthase alpha chain, gene trpA (Pput_0097), UniProt A5VWL2, EC 4.2.1.20
  (1S,2R)-1-C-(indol-3-yl)glycerol 3-phosphate + L-serine = D-glyceraldehyde 3-phosphate + L-tryptophan + H2O [RHEA:10532]
  Function: The alpha subunit is responsible for the aldol cleavage of indoleglycerol phosphate to indole and glyceraldehyde 3-phosphate.
  Evidence for the pathway: by sequence model
Step 5 of 5: Tryptophan synthase beta chain, gene trpB (Pput_0098), UniProt A5VWL3, EC 4.2.1.20
  (1S,2R)-1-C-(indol-3-yl)glycerol 3-phosphate + L-serine = D-glyceraldehyde 3-phosphate + L-tryptophan + H2O [RHEA:10532]
  Cofactors: pyridoxal 5'-phosphate
  Evidence for the pathway: by sequence model
